Purine Metabolism in an organism that the file does not name
Subsystem of OptFlux repository model iWV1314, a genome-scale metabolic model of an organism that the file does not name. It holds 57 reactions and 33 genes.

- 3',5'-cyclic dAMP_C10H12N5O5P => dAMP_C10H14N5O6P in the cytosol. 35-cyclic nucleotide phosphodiesterase (EC 3.1.4.17), encoded by AO090003000820.
- 3',5'-cyclic dAMP_C10H12N5O5P => dAMP_C10H14N5O6P in the cytosol. 35-cyclic nucleotide phosphodiesterase (EC 3.1.4.17), encoded by AO090003000819.
- H2O_H2O + 5-deoxy-D-ribofuranos-5-yl-ADP_C15H23N5O14P2 => AMP_C10H14N5O7P + D-ribose 5-phosphate_C5H11O8P in the cytosol. ADP-ribose diphosphatase (EC 3.6.1.13), encoded by AO090701000748.
- N6-(1,2-dicarboxyethyl)-AMP_C14H18N5O11P <=> AMP_C10H14N5O7P + fumarate_C4H4O4 in the cytosol. Adenylosuccinate lyase (EC 4.3.2.2), encoded by AO090026000450.
- N6-(1,2-dicarboxyethyl)-AMP_C14H18N5O11P <=> AMP_C10H14N5O7P + fumarate_C4H4O4 in the cytosol. Adenylosuccinate lyase (EC 4.3.2.2), encoded by AO090103000467.
- H2O_H2O + AMP_C10H14N5O7P => NH3_H3N + IMP_C10H13N4O8P in the cytosol. Adenosine monophosphate deaminase (EC 3.5.4.6), encoded by AO090010000778.
- 5-formamido-1-(5-phospho-D-ribosyl)imidazole-4-carboxamide_C10H15N4O9P <=> IMP_C10H13N4O8P in the cytosol. Phosphoribosylaminoimidazolecarboxamide formyltransferase (EC 3.5.4.10), encoded by AO090023000806.
- L-aspartate_C4H7NO4 + IMP_C10H13N4O8P + GTP_C10H16N5O14P3 => N6-(1,2-dicarboxyethyl)-AMP_C14H18N5O11P + phosphate_H3O4P + GDP_C10H15N5O11P2 in the cytosol. Adenylosuccinate synthetase (EC 6.3.4.4), encoded by AO090005001150.
- GMP_C10H14N5O8P + dATP_C10H16N5O12P3 <=> dADP_C10H15N5O9P2 + GDP_C10H15N5O11P2 in the cytosol. Guanylate kinase (EC 2.7.4.8), encoded by AO090005001643.
- GMP_C10H14N5O8P + ATP_C10H16N5O13P3 <=> GDP_C10H15N5O11P2 + ADP_C10H15N5O10P2 in the cytosol. Guanylate kinase (EC 2.7.4.8), encoded by AO090005001643.
- glycine_C2H5NO2 + ATP_C10H16N5O13P3 + 5-phospho-D-ribosylamine_C5H12NO7P <=> phosphate_H3O4P + ADP_C10H15N5O10P2 + N(1)-(5-phospho-D-ribosyl)glycinamide_C7H15N2O8P in the cytosol. Phosphoribosylformylglycinamidine cyclo-ligase (EC 6.3.4.13), encoded by AO090701000066.
- dGMP_C10H14N5O7P + ATP_C10H16N5O13P3 <=> dGDP_C10H15N5O10P2 + ADP_C10H15N5O10P2 in the cytosol. Guanylate kinase (EC 2.7.4.8), encoded by AO090005001643.
- L-aspartate_C4H7NO4 + 1-(5-phospho-D-ribosyl)-5-amino-4-imidazolecarboxylate_C9H14N3O9P + ATP_C10H16N5O13P3 <=> (2S)-2-[5-amino-1-(5-phospho-beta-D-ribosyl)imidazole-4-carboxamido]succinic acid_C13H19N4O12P + phosphate_H3O4P + ADP_C10H15N5O10P2 in the cytosol. Phosphoribosylaminoimidazole-succinocarboxamide synthase (EC 6.3.2.6), encoded by AO090020000395.
- H2O_H2O + guanosine 3'-diphosphate 5'-triphosphate <=> phosphate_H3O4P + guanosine 3',5'-bis(diphosphate)_C10H17N5O17P4 in the cytosol. Exopolyphosphatase (EC 3.6.1.11), encoded by AO090102000550.
- H2O_H2O + guanosine 3',5'-bis(diphosphate)_C10H17N5O17P4 <=> GDP_C10H15N5O11P2 + diphosphate_H4O7P2 in the cytosol. Guanosine-3,5-bis(diphosphate) 3-diphosphatase (EC 3.1.7.2), no gene assigned.
- (2S)-2-[5-amino-1-(5-phospho-beta-D-ribosyl)imidazole-4-carboxamido]succinic acid_C13H19N4O12P <=> 5-amino-1-(5-phospho-D-ribosyl)imidazole-4-carboxamide_C9H15N4O8P + fumarate_C4H4O4 in the cytosol. Adenylosuccinate lyase (EC 4.3.2.2), encoded by AO090026000450.
- 5-amino-1-(5-phospho-D-ribosyl)imidazole-4-carboxamide_C9H15N4O8P + 10-formyltetrahydrofolate_C20H23N7O7 <=> tetrahydrofolate_C19H23N7O6 + 5-formamido-1-(5-phospho-D-ribosyl)imidazole-4-carboxamide_C10H15N4O9P in the cytosol. Phosphoribosylaminoimidazolecarboxamide formyltransferase (EC 2.1.2.3), encoded by AO090023000806.
- (2S)-2-[5-amino-1-(5-phospho-beta-D-ribosyl)imidazole-4-carboxamido]succinic acid_C13H19N4O12P <=> 5-amino-1-(5-phospho-D-ribosyl)imidazole-4-carboxamide_C9H15N4O8P + fumarate_C4H4O4 in the cytosol. Adenylosuccinate lyase (EC 4.3.2.2), encoded by AO090103000467.
- N(1)-(5-phospho-D-ribosyl)glycinamide_C7H15N2O8P + 10-formyltetrahydrofolate_C20H23N7O7 => tetrahydrofolate_C19H23N7O6 + N(2)-formyl-N(1)-(5-phospho-D-ribosyl)glycinamide_C8H15N2O9P in the cytosol. 5-phosphoribosylglycinamide formyltransferase (EC 2.1.2.2), encoded by AO090011000545.
- N(2)-formyl-N(1)-(5-phospho-D-ribosyl)glycinamide_C8H15N2O9P + ATP_C10H16N5O13P3 + L-glutamine_C5H10N2O3 => 2-formamido-N(1)-(5-phospho-D-ribosyl)acetamidine_C8H16N3O8P + phosphate_H3O4P + L-glutamate_C5H9NO4 + ADP_C10H15N5O10P2 in the cytosol. Phosphoribosylformylglycinamidine synthase (EC 6.3.5.3), encoded by AO090102000389.
- 2-formamido-N(1)-(5-phospho-D-ribosyl)acetamidine_C8H16N3O8P + ATP_C10H16N5O13P3 => 5-amino-1-(5-phospho-D-ribosyl)imidazole_C8H14N3O7P + phosphate_H3O4P + ADP_C10H15N5O10P2 in the cytosol. Phosphoribosylformylglycinamidine cyclo-ligase (EC 6.3.3.1), encoded by AO090701000066.
- 1-(5-phospho-D-ribosyl)-5-amino-4-imidazolecarboxylate_C9H14N3O9P <=> 5-amino-1-(5-phospho-D-ribosyl)imidazole_C8H14N3O7P + CO2_CO2 in the cytosol. Phosphoribosyl-aminoimidazole carboxylase (EC 4.1.1.21), encoded by AO090009000333.
- L-aspartate_C4H7NO4 + IMP_C10H13N4O8P + GTP_C10H16N5O14P3 => N6-(1,2-dicarboxyethyl)-AMP_C14H18N5O11P + phosphate_H3O4P + GDP_C10H15N5O11P2 in the cytosol. Argininosuccinate synthase (EC 6.3.4.4), encoded by AO090023000395.
- NAD(+)_C21H27N7O14P2 + IMP_C10H13N4O8P => NADH_C21H29N7O14P2 + xanthosine 5'-phosphate_C10H13N4O9P in the cytosol. IMP dehydrogenase (EC 1.1.1.205), encoded by AO090120000224.
- ATP_C10H16N5O13P3 + xanthosine 5'-phosphate_C10H13N4O9P + L-glutamine_C5H10N2O3 => AMP_C10H14N5O7P + GMP_C10H14N5O8P + L-glutamate_C5H9NO4 + diphosphate_H4O7P2 in the cytosol. GMP synthase (EC 6.3.5.2), encoded by AO090026000141.
- D-ribose 5-phosphate_C5H11O8P + ATP_C10H16N5O13P3 <=> 5-phospho-alpha-D-ribose 1-diphosphate_C5H13O14P3 + AMP_C10H14N5O7P in the cytosol. Ribose-phosphate pyrophosphokinase (EC 2.7.6.1), encoded by AO090012000798.
- D-ribose 5-phosphate_C5H11O8P + ATP_C10H16N5O13P3 <=> 5-phospho-alpha-D-ribose 1-diphosphate_C5H13O14P3 + AMP_C10H14N5O7P in the cytosol. Ribose-phosphate pyrophosphokinase (EC 2.7.6.1), encoded by AO090005000432.
- D-ribose 5-phosphate_C5H11O8P + ATP_C10H16N5O13P3 <=> 5-phospho-alpha-D-ribose 1-diphosphate_C5H13O14P3 + AMP_C10H14N5O7P in the cytosol. Ribose-phosphate pyrophosphokinase (EC 2.7.6.1), encoded by AO090003001133.
- 5-phospho-alpha-D-ribose 1-diphosphate_C5H13O14P3 + L-glutamine_C5H10N2O3 => L-glutamate_C5H9NO4 + 5-phospho-D-ribosylamine_C5H12NO7P + diphosphate_H4O7P2 in the cytosol. Amidophosphoribosyltransferase (EC 2.4.2.14), encoded by AO090701000173.
- ATP_C10H16N5O13P3 + xanthosine 5'-phosphate_C10H13N4O9P + L-glutamine_C5H10N2O3 => AMP_C10H14N5O7P + GMP_C10H14N5O8P + L-glutamate_C5H9NO4 + diphosphate_H4O7P2 in the cytosol. GMP synthase (EC 6.3.5.2), encoded by AO090011000307.
- NAD(+)_C21H27N7O14P2 + IMP_C10H13N4O8P => NADH_C21H29N7O14P2 + xanthosine 5'-phosphate_C10H13N4O9P in the cytosol. IMP dehydrogenase (EC 1.1.1.205), encoded by AO090001000481.
- NAD(+)_C21H27N7O14P2 + IMP_C10H13N4O8P => NADH_C21H29N7O14P2 + xanthosine 5'-phosphate_C10H13N4O9P in the cytosol. IMP dehydrogenase (EC 1.1.1.205), encoded by AO090001000480.
- 3',5'-cyclic CMP_C9H12N3O7P => CMP_C9H14N3O8P in the cytosol. 35-cyclic nucleotide phosphodiesterase (EC 3.1.4.17), encoded by AO090005001243.
- 3',5'-cyclic dAMP_C10H12N5O5P => dAMP_C10H14N5O6P in the cytosol. 35-cyclic nucleotide phosphodiesterase (EC 3.1.4.17), encoded by AO090005001243.
- 3',5'-cyclic IMP_C10H11N4O7P => IMP_C10H13N4O8P in the cytosol. 35-cyclic nucleotide phosphodiesterase (EC 3.1.4.17), encoded by AO090003000819.
- 3',5'-cyclic IMP_C10H11N4O7P => IMP_C10H13N4O8P in the cytosol. 35-cyclic nucleotide phosphodiesterase (EC 3.1.4.17), encoded by AO090003000820.
- 3',5'-cyclic IMP_C10H11N4O7P => IMP_C10H13N4O8P in the cytosol. 35-cyclic nucleotide phosphodiesterase (EC 3.1.4.17), encoded by AO090005001243.
- 3',5'-cyclic GMP_C10H12N5O7P => GMP_C10H14N5O8P in the cytosol. 35-cyclic nucleotide phosphodiesterase (EC 3.1.4.17), encoded by AO090003000819.
- 3',5'-cyclic GMP_C10H12N5O7P => GMP_C10H14N5O8P in the cytosol. 35-cyclic nucleotide phosphodiesterase (EC 3.1.4.17), encoded by AO090003000820.
- 3',5'-cyclic GMP_C10H12N5O7P => GMP_C10H14N5O8P in the cytosol. 35-cyclic nucleotide phosphodiesterase (EC 3.1.4.17), encoded by AO090005001243.
- 3',5'-cyclic CMP_C9H12N3O7P => CMP_C9H14N3O8P in the cytosol. 35-cyclic nucleotide phosphodiesterase (EC 3.1.4.17), encoded by AO090003000819.
- 3',5'-cyclic CMP_C9H12N3O7P => CMP_C9H14N3O8P in the cytosol. 35-cyclic nucleotide phosphodiesterase (EC 3.1.4.17), encoded by AO090003000820.
- H2O_H2O + xanthine_C5H4N4O2 + oxygen => hydrogen peroxide_H2O2 + urate_C5H3N4O3 in the peroxisome. Xanthine dehydrogenase (EC 1.17.3.2), encoded by AO090003001099.
- H2O_H2O + oxygen + urate_C5H3N4O3 => hydrogen peroxide_H2O2 + 5-hydroxyisourate_C5H4N4O4 in the peroxisome. Urate oxidase (EC 1.7.3.3), encoded by AO090011000588.
- H2O_H2O + xanthine_C5H4N4O2 + NAD(+)_C21H27N7O14P2 => NADH_C21H29N7O14P2 + urate_C5H3N4O3 in the peroxisome. Xanthine dehydrogenase (EC 1.17.1.4), encoded by AO090003001099.
- H2O_H2O + GTP_C10H16N5O14P3 => GMP_C10H14N5O8P + diphosphate_H4O7P2 in the cytosol. Inosine triphosphate pyrophosphatase (EC 3.6.1.19), encoded by AO090010000228.
- H2O_H2O + dGTP_C10H16N5O13P3 => dGMP_C10H14N5O7P + diphosphate_H4O7P2 in the cytosol. Inosine triphosphate pyrophosphatase (EC 3.6.1.19), encoded by AO090010000228.
- H2O_H2O + 5-deoxy-D-ribofuranos-5-yl-ADP_C15H23N5O14P2 => AMP_C10H14N5O7P + D-ribose 5-phosphate_C5H11O8P in the cytosol. ADP-ribose diphosphatase (EC 3.6.1.13), encoded by AO090138000061.
- H2O_H2O + ITP_C10H15N4O14P3 => IMP_C10H13N4O8P + diphosphate_H4O7P2 in the cytosol. Inosine triphosphate pyrophosphatase (EC 3.6.1.19), encoded by AO090010000228.
- ATP_C10H16N5O13P3 + GTP_C10H16N5O14P3 => AMP_C10H14N5O7P + guanosine 3'-diphosphate 5'-triphosphate in the cytosol. GTP diphosphokinase (EC 2.7.6.5), no gene assigned.
- H2O_H2O + guanine_C5H5N5O => xanthine_C5H4N4O2 + NH3_H3N in the cytosol. Guanine deaminase (EC 3.5.4.3), encoded by AO090011000350.
- H2O_H2O + guanine_C5H5N5O => xanthine_C5H4N4O2 + NH3_H3N in the cytosol. Guanine deaminase (EC 3.5.4.3), encoded by AO090023000256.
- H2O_H2O + 5-hydroxyisourate_C5H4N4O4 => allantoin_C4H6N4O3 + CO2_CO2 in the cytosol. Spontaneous conversion, no gene assigned.
- ATP_C10H16N5O13P3 => 3',5'-cyclic AMP_C10H12N5O6P + diphosphate_H4O7P2 in the cytosol. Adenylate cyclase (EC 4.6.1.1), encoded by AO090001000512.
- 3',5'-cyclic AMP_C10H12N5O6P => AMP_C10H14N5O7P in the cytosol. 35-cyclic nucleotide phosphodiesterase (EC 3.1.4.17), encoded by AO090003000819.
- 3',5'-cyclic AMP_C10H12N5O6P => AMP_C10H14N5O7P in the cytosol. 35-cyclic nucleotide phosphodiesterase (EC 3.1.4.17), encoded by AO090003000820.
- 3',5'-cyclic AMP_C10H12N5O6P => AMP_C10H14N5O7P in the cytosol. 35-cyclic nucleotide phosphodiesterase (EC 3.1.4.17), encoded by AO090005001243.

Genes: AO090701000173, AO090023000806, AO090005001150, AO090102000389, AO090011000545, AO090701000066, AO090023000395, AO090026000450, AO090103000467, AO090003000820, AO090003000819, AO090005001643, AO090010000778, AO090026000141, AO090011000307, AO090005001243, AO090701000748, AO090003001099, AO090010000228, AO090138000061, AO090102000550, AO090011000350, AO090023000256, AO090120000224, AO090011000588, AO090001000481, AO090001000480, AO090020000395, AO090012000798, AO090005000432, AO090009000333, AO090001000512, AO090003001133